LINC00242 (Homo sapiens): relations recorded in Comparative Toxicogenomics Database

LINC00242 is affected by Resveratrol [PMID 23557933]; aflatoxin B1 [PMID 27153756]; aristolochic acid A [PMID 33212167]; benzo[a]pyrene [PMID 20106945]; birabresib [PMID 35486664]; valproic acid [PMID 29154799].